Curated chemical-gene interactions, Comparative Toxicogenomics Database
Organism: Azumapecten farreri

The compound results in decreased expression of protein:
- ALDH2, SIGIRR, TUBB4B, TYR (PMID 25149594)

The compound results in increased expression of protein:
- RPL4.S, SLC25A1, TDX (PMID 25149594)

Interactions in context:
- S-methylisothiopseudouronium promotes the reaction [the compound results in decreased expression of SIGIRR protein] (PMID 25149594)
- S-methylisothiopseudouronium promotes the reaction [the compound results in increased expression of TDX protein] (PMID 25149594)
- S-methylisothiopseudouronium promotes the reaction [the compound results in decreased expression of TUBB4B protein] (PMID 25149594)
- S-methylisothiopseudouronium inhibits the reaction [the compound results in decreased expression of TYR protein] (PMID 25149594)

Compound: lipopolysaccharide, Escherichia coli O111 B4 (MeSH C440499)
